Nizatidine
organism not stated, Comparative Toxicogenomics Database, MeSH D016567

Nizatidine results in decreased activity of protein:
- HRH2 (PMID 8774841)

Interactions in context:
- Nizatidine binds to and results in decreased activity of HRH2 protein (PMID 15235935, 15303455, 22147077)
